C3_07100C_A regulon
Candida albicans SC5314, YEASTRACT+

Systematic name: C3_07100C_A
Product: uncharacterized protein
Targets: 1 genes: 0 with DNA binding evidence, 1 with expression evidence, 0 with both
Sign: positive means that the factor raises the gene's expression

RT-PCR - wt vs TF mutant (indirect evidence; PMID 22536157). Strain SC5314. Condition: YPD + 10 nM rapamycin at 37oC. Genes negatively regulated (1):
BRG1

RT-PCR - wt vs TF mutant (indirect evidence; PMID 22757963). Strain SC5314. Condition: YPD at 28oC. Genes negatively regulated (1):
BRG1
